Complex: CCT5-GNB1 complex
Species: Homo sapiens
Database: CORUM
Synonyms: GNB1-CCT5 complex
Functions: regulation of G protein-coupled receptor signaling pathway
Cell line: HEK 293T cells
Purification: affinity chromatography technology
Reference: PMID 19376773

Subunits (2):
- GNB1 (G protein subunit beta 1): Guanine nucleotide-binding protein G(I)/G(S)/G(T) subunit beta-1
- CCT5 (chaperonin containing TCP1 subunit 5): T-complex protein 1 subunit epsilon
